Relations of Homo sapiens CD28 in Comparative Toxicogenomics Database, through Pathway Commons
This database curates links between chemicals and genes. Its gene-to-gene pairs are inferred by rule, often only because both genes are linked to the same chemical, so the cited papers may not show a direct effect.

CD28 catalyses a step that precedes the step catalysed by AGT [PMID 14607919, 17666345]; IFNG [PMID 14607919, 28242320, 34352350]; IL1B [PMID 14607919]; INS [PMID 14607919, 20960276, 26364587]; MPO [PMID 14607919, 34085520]; NOS3 [PMID 14607919, 20562903]; TNF [PMID 14607919, 32613688].
CD28 changes the state of ALG2 [PMID 14607919, 18997320]; ALOX5 [PMID 7577949, 14607919]; ALPP [PMID 14607919, 16815919]; ANXA5 [PMID 11578147, 14607919, 16076491]; AOC1 [PMID 12072962, 14607919]; ATP5PF [PMID 14607919, 15949477]; BCL2 [PMID 14607919, 17136320]; BGLAP [PMID 12898515, 17293108, 24792400]; BID [PMID 14607919, 15126337, 19284563, 19464277, 22615136, 23660334 and 1 more]; CALM1 [PMID 14607919, 15381065, 15628869]; CAMP [PMID 15985530, 24792400]; CAPN1 [PMID 14607919, 31398423]; CASP3 [PMID 10222263, 14607919, 15126337, 19464277, 23660334, 26884717]; CASP7 [PMID 10222263, 14607919]; CASR [PMID 14607919]; CCL5 [PMID 13678430, 14607919]; CD14 [PMID 18495781, 24792400]; CDK4 [PMID 16322758, 24792400]; CDK5R1 [PMID 14607919, 18242949]; CDKN1B [PMID 16322758, 24792400]; COMT [PMID 24792400, 27450565]; CP [PMID 14607919, 17242517]; CSF2 [PMID 24792400, 25773153]; CTNNB1 [PMID 16051482, 24792400]; CXCL10 [PMID 13678430, 14607919].
CD28 changes the state of CXCL8 [PMID 12753408, 24792400]; CYCS [PMID 10222263, 10356289, 10358093, 14607919]; CYP1A1 [PMID 22837390, 24792400]; CYP24A1 [PMID 15647825, 15919092, 15992766, 19244278, 20206692, 20371703 and 2 more]; CYP7A1 [PMID 19106115, 20371703, 24792400]; F8 [PMID 11513607, 14607919]; GABBR1 [PMID 14607919, 15627515]; GABBR2 [PMID 14607919, 15627515]; GAST [PMID 9277405, 14607919]; GC [PMID 8370586, 24792400]; GUCY1A1 [PMID 14607919]; GUCY1B1 [PMID 14607919]; HNF4A [PMID 19106115, 20371703, 24792400]; HPRT1 [PMID 14607919, 22303861, 28454271]; IDO1 [PMID 14607919, 16834326]; IFNG [PMID 13678430, 14607919]; IL10 [PMID 13678430, 14607919]; IL1B [PMID 14607919, 19186073, 21320518, 24792400, 26091108]; IL2 [PMID 3093070, 8726661, 14607919, 21320518, 22429591, 24792400]; IL5 [PMID 13678430, 14607919]; IL6 [PMID 12753408, 24792400]; ITGAM [PMID 18495781, 24792400]; ITGB1BP2 [PMID 14607919, 23184943]; ITIH1 [PMID 14607919, 16768462]; ITIH2 [PMID 14607919, 16768462].
CD28 changes the state of KLK3 [PMID 9231780, 24792400]; MARCO [PMID 14607919, 18836211]; MED1 [PMID 15919092, 24792400]; MGP [PMID 14607919, 18369157]; MMP2 [PMID 11929863, 14607919, 17561096, 22314268]; MMP9 [PMID 14607919, 22314268]; MT1A [PMID 10548558, 14607919]; MZF1 [PMID 18495781, 24792400]; NCOA1 [PMID 15489543, 15578590, 15647825, 20371703, 21917910, 22466564 and 2 more]; NCOA2 [PMID 15578590, 19106115, 20371703, 24792400, 25279795]; NCOA3 [PMID 15578590, 15919092, 24792400]; NCOR1 [PMID 19106115, 20371703, 22466564, 24792400]; NCOR2 [PMID 19106115, 20371703, 21917910, 22466564, 24792400]; NFKB1; OCLN [PMID 11054866, 14607919]; PARP1 [PMID 10811113, 14607919, 15126337, 16024610, 24100277]; PCDH19 [PMID 14607919, 18469813]; PPARGC1A [PMID 15908514, 19106115, 20371703, 24792400]; PRL [PMID 6197504, 14607919]; PRLR [PMID 6197504, 14607919]; PRNP [PMID 14607919, 19697239]; PTH [PMID 16221703, 16316325, 21350317, 24792400]; PTK2 [PMID 9388267, 9706149, 9755104, 10640419, 10811113, 10828028 and 17 more]; RELA; RUNX2 [PMID 17293108, 24792400].
CD28 changes the state of RXRA [PMID 15578590, 15647825, 15919092, 15992766, 16204233, 19244278 and 6 more]; RYR1 [PMID 14607919, 15381065, 15628869]; S100A13 [PMID 14607919, 16766622]; S100A2 [PMID 14607919, 17239974]; S100A8 [PMID 14607919, 17050004]; S100A9 [PMID 14607919, 17050004]; SLC30A10 [PMID 24792400, 27107558]; SOD1 [PMID 14607919]; SUGT1 [PMID 14607919, 23184943]; TJP1 [PMID 11054866, 14607919]; TK1 [PMID 14607919, 22303861, 28454271]; TNF [PMID 13678430, 14607919, 19186073, 20089671, 24792400]; TNFAIP6 [PMID 14607919, 16768462]; TNNC1 [PMID 14607919, 18212018]; TNPO1 [PMID 10843682, 24792400]; TP53 [PMID 14607919, 17136320, 22886373]; TRPV6 [PMID 17293108, 24792400]; TXNIP [PMID 10843682, 24792400]; UMOD [PMID 14607919, 35263610]; VDR [PMID 7530193, 9525346, 10470102, 10799658, 10875257, 10927029 and 49 more]; WNT5A [PMID 14607919, 24658506].
CD28 controls consumption of ethanol [PMID 14607919].
CD28 controls expression of NFKBIA [PMID 20363256]; VDR.
CD28 controls production of Ca ++ [PMID 14607919]; calcitriol [PMID 24792400]; nitric oxide [PMID 14607919]; reactive oxygen species [PMID 14607919].
CD28 has its state changed by LCK [PMID 7568038, 8662792, 8673699, 14647476].
CD28 is affected by 2-aminoethoxydiphenylborane [PMID 14607919]; S-(1,2-dichlorovinyl)-L-cysteine [PMID 35811015]; actinomycin D [PMID 11465111]; aflatoxin B1 [PMID 27153756]; atrazine [PMID 18585445]; benzo[a]pyrene [PMID 27901495]; bisphenol A [PMID 31601247]; calcidiol [PMID 24792400]; calcitriol [PMID 24792400]; carboxy-PTIO [PMID 14607919]; dexamethasone [PMID 20363256]; fingolimod hydrochloride [PMID 28662296]; fulvestrant [PMID 31601247]; ketoconazole [PMID 24792400]; lipopolysaccharide [PMID 35811015]; magnesium dichloride [PMID 8662792]; manganese(II) chloride [PMID 8662792]; mercaptopurine [PMID 12697733]; methotrexate [PMID 17400583]; mifepristone [PMID 20363256]; nickel atom [PMID 25583101]; phorbol 13-acetate 12-myristate [PMID 8662792, 11465111]; rimexolone [PMID 20363256]; staurosporine [PMID 11465111]; tebuconazole [PMID 30458266].